Automatic matches of the figure's words to Homo sapiens gene names (unchecked): PCNA, ATRIP, ATR

Caption: Under normal conditions, cisplatin-DNA adducts (indicated by G<>G) are removed by the NER machinery, ATR becomes activated, and the excision gap can be filled in by DNA synthesis and ligation. However, when ATR kinase is inhibited, the gap filling process becomes more dependent on the translesion synthesis (TLS) pathway, which can result in mutagenesis or cell death.
Paper: ATR kinase inhibition sensitizes quiescent human cells to the lethal effects of cisplatin but increases mutagenesis. Rebekah J. Hutcherson, et al. Mutat Res. ;816-818:111678-111678. PMC6905468, F8
Pathway figure: Schematic summarizing the effect of ATR kinase inhibition in cisplatin-treated quiescent cells
